Organism: Yersinia pseudotuberculosis serotype O:3 (strain YPIII)

Sub-pathway: D-ribose 5-phosphate from beta-D-ribopyranose
Step 1 of 2: D-ribose pyranase, gene rbsD (YPK_4210), UniProt B1JR25, EC 5.4.99.62
  beta-D-ribopyranose = beta-D-ribofuranose [RHEA:25432]
  Location: Cytoplasm
  Function: Catalyzes the interconversion of beta-pyran and beta-furan forms of D-ribose.
  Evidence for the pathway: by sequence model

Pathway: D-ribose degradation (carbohydrate metabolism) in Yersinia pseudotuberculosis serotype O:3 (strain YPIII).
